RHEBL1: innate immunity interactions
Curated in InnateDB. Organism: Homo sapiens.

RHEBL1 interacts with MTOR (physical association). anti tag coimmunoprecipitation, kidney cell line, PMID 16098514; affinity chromatography technology, PMID 16098514